Organism: Homo sapiens
Modification: sumoylation

Substrates and sites (the sources may list a subunit or partner of the modifying enzyme):
1. EP300: Lys1020 [HPRD; PMID 15632193]; Lys1024 [HPRD; PMID 15632193]

Enzyme: SENP3
Protein name: Sentrin-specific protease 3